Reaction class: C1c-C2c:*-*:C1a+C1d+C6a-C1a+C2c+C6a; C1d-C2c:O1a-*:C1a+C1c+C6a-C1a+C2c+C6a
KEGG reaction class RC00843 (atom-type changes at the reaction centre, the different atoms and the matched atoms)

[Substrate-product pairs]
- 2,3-Dimethylmaleate / (2R,3S)-2,3-Dimethylmalate

[Reactions]
- 2,3-Dimethylmaleate + H2O <=> (2R,3S)-2,3-Dimethylmalate (R03069)

[Pathways]
- Nicotinate and nicotinamide metabolism (rn00760)
- Microbial metabolism in diverse environments (rn01120)

[Orthologs]
- dimethylmaleate hydratase large subunit [EC:4.2.1.85] (K20452)
- dimethylmaleate hydratase small subunit [EC:4.2.1.85] (K20453)
